Organism: Homo sapiens

Regulation collected from pathway and interaction resources:
1. FGFR1 (Fibroblast growth factor receptor 1) acts on [this gene product] [CellCall, HPRD, PhosphoPoint, Wang; PMID 10751172]
2. FGFR2 (Fibroblast growth factor receptor 2) acts on [this gene product] [CellCall, HPRD, PhosphoPoint, Wang; PMID 10751172]
3. FGFR3 (Fibroblast growth factor receptor 3) acts on [this gene product] [CellCall, CellPhoneDB, HPRD, PhosphoPoint, Wang; PMID 10751172]
4. FGFR4 (Fibroblast growth factor receptor 4) acts on [this gene product] [CellCall, HPRD, PhosphoPoint, Wang; PMID 10751172]
5. Signalling regulators without a cited paper, each inhibits [this gene product]: MAPK1, MAPK3, SRC [Wang]
6. CTCF (Transcriptional repressor CTCF) induces transcription of [this gene product] [ORegAnno, DoRothEA confidence D; PMID 22951020]

Intercellular roles and location: extracellular, intracellular, ligand, secreted
SignaLink pathways: Receptor tyrosine kinase

Target: FGF17
Identifier: O60258
Protein name: Fibroblast growth factor 17